Organism: Oryza sativa

Steps in order:

Step 1. GA12+O2->GA53+H2O
Reaction: GA12 + O2 -> GA53 + H2O
Takes place in: cytosol
GA12 is oxidized into GA53.
Where:
  GA12 = gibberellin A12
  GA53 = gibberellin A53
Next: step 2

Step 2. GA53+O2+alpha-ketoglutarate->GA44+CO2+succinate
Reaction: GA53 + O2 + 2OG -> GA44 + CO2 + SUCCA
Takes place in: cytosol
Catalyst: gibberellin 20-oxidase, gibberellin 2-beta-dioxygenase activity (EC 1.14.11.13)
GA53 is converted into GA44 by an oxidase.
Where:
  2OG = 2-oxoglutarate(2-)
  GA44 = gibberellin A44
  SUCCA = succinate(2-)
  gibberellin 20-oxidase = any of gibberellin 2-beta-dioxygenase 7 (LOC_OS07G01340.1) (GA2OX5), oxidoreductase (LOC_OS01G09300.1) (Os01g0188100)
Next: step 7, step 3

Step 3. GA44+alpha-ketoglutarate+O2->GA19+succinate+CO2
Reaction: GA44 + O2 + 2OG -> GA19 + CO2 + SUCCA
Takes place in: cytosol
Catalyst: gibberellin 20 oxidase 1, gibberellin 2-beta-dioxygenase activity (EC 1.14.11.13)
GA44 is converted into GA19 by an oxidase.
Where:
  GA19 = gibberellin A19
  gibberellin 20 oxidase 1 = any of gibberellin 2-beta-dioxygenase 7 (LOC_OS07G01340.1) (GA2OX5), gibberellin 20 oxidase 1 (LOC_OS03G63970.1), oxidoreductase (LOC_OS01G09300.1) (Os01g0188100)
Next: step 6, step 4

Step 4. GA19+O2+alpha-ketoglutarate->GA20+CO2+succinate
Reaction: GA19 + O2 + 2OG -> GA20 + CO2 + SUCCA
Takes place in: cytosol
Catalyst: gibberellin 20-oxidase, gibberellin 2-beta-dioxygenase activity (EC 1.14.11.13)
GA19 is converted into GA20 by an oxidase.
Where:
  GA20 = gibberellin A20
Next: step 5

Step 5. GA20+alpha-ketoglutarate+O2->GA1+succinate+CO2
Reaction: GA20 + O2 + 2OG -> GA1 + CO2 + SUCCA
Takes place in: cytosol
Catalyst: gibberellin 20 oxidase 1
GA20 is converted into GA1 ()
Where:
  GA1 = gibberellin A1

Step 6. GA19+O2+alpha-ketoglutarate->GA17+succinate+CO2
Reaction: GA19 + O2 + 2OG -> GA17 + CO2 + SUCCA
Takes place in: cytosol
Catalyst: gibberellin 20-oxidase, gibberellin 2-beta-dioxygenase activity (EC 1.14.11.13)
GA19 is converted into GA17
Where:
  GA17 = gibberellin A17

Step 7. GA44+alpha-ketoglutarate+O2->GA38+succinate+CO2
Reaction: GA44 + O2 + 2OG -> GA38 + CO2 + SUCCA
Takes place in: cytosol
GA44 is converted into GA38.

Members (8): GA20OX3, GA2OX5, GA3OX2, LOC_OS01G66100.1, LOC_OS03G63970.1, LOC_OS05G08540.1, LOC_OS05G34854.1, Os01g0188100

These steps make up the pathway: Gibberellin biosynthesis III (early C-13 hydroxylation)
Plant Reactome R-OSA-1119294; GO: gibberellin biosynthetic process (GO:0009686)

Parent pathway: Hormone signaling, transport, and metabolism

Pathway was curated by Gramene.
gibberellin biosynthesis III (early C-13 hydroxylation)